Pathway: AMP biosynthesis via salvage pathway
Organism: Bacillus velezensis (strain DSM 23117 / BGSC 10A6 / LMG 26770 / FZB42) (Bacillus amyloliquefaciens subsp. plantarum)

Class: Purine metabolism

Sub-pathway: AMP from ADP
Step 1 of 1: Adenylate kinase, gene adk (RBAM_001620), UniProt A7Z0Q9, EC 2.7.4.3
  AMP + ATP = 2 ADP [RHEA:12973]
  Location: Cytoplasm
  Function: Catalyzes the reversible transfer of the terminal phosphate group between ATP and AMP. Plays an important role in cellular energy homeostasis and in adenine nucleotide metabolism.
  Evidence for the pathway: by sequence model

Sub-pathway: AMP from adenine
Step 1 of 1: Adenine phosphoribosyltransferase, gene apt (RBAM_024720), UniProt A7Z756, EC 2.4.2.7
  AMP + diphosphate = 5-phospho-alpha-D-ribose 1-diphosphate + adenine [RHEA:16609]
  Location: Cytoplasm
  Function: Catalyzes a salvage reaction resulting in the formation of AMP, that is energically less costly than de novo synthesis.
  Evidence for the pathway: by sequence model
